MNXR192070: R07673

Reaction: GDP-beta-L-galactose = GDP-beta-L-gulose
Mass and charge balanced.
Compounds:
- GDP-beta-L-galactose (MNXM728364; chebi:61454), C16H23N5O16P2, charge -2, SMILES NC1=NC2=C(N=CN2[C@@H]2O[C@H](COP(=O)([O-])OP(=O)([O-])O[C@H]3O[C@@H](CO)[C@@H](O)[C@@H](O)[C@@H]3O)[C@@H](O)[C@H]2O)C(=O)N1
- GDP-beta-L-gulose (MNXM730867; metacycM:CPD-7078), C16H23N5O16P2, charge -2, SMILES NC1=NC2=C(N=CN2[C@@H]2O[C@H](COP(=O)([O-])OP(=O)([O-])O[C@H]3O[C@@H](CO)[C@@H](O)[C@H](O)[C@@H]3O)[C@@H](O)[C@H]2O)C(=O)N1
EC numbers: 5.1.3.-; 5.1.3.18 (GDP-mannose 3,5-epimerase)

The same reaction in each source database:
- KEGG R07673: GDP-L-gulose <=> GDP-L-galactose
- Rhea 63804: GDP-beta-L-gulose = GDP-beta-L-galactose
- ModelSEED rxn07488 (R07673): GDP-L-gulose = GDP-L-galactose
